mindbrain-hindbrain boundary development enabled by cdh2 Drer
GO-CAM causal activity model. Organism: Danio rerio.

Activities:
1. activity of cdh2 [mutant phenotype: PMID 32439756]
   is causally upstream of or within midbrain-hindbrain boundary development [mutant phenotype: PMID 32439756]

Gene products: cdh2